Decreased, Glucose oxidase enzyme activity leads to Decreased, Hydrogen peroxide production
Key event relationship 576, AOP-Wiki
Upstream event: Decreased, Glucose oxidase enzyme activity
Downstream event: Decreased, Hydrogen peroxide production

Part of:
- Decrease Glucose oxidase activity contributes to reduction of antiseptic in food and leads to colony loss/failure (AOP 86)